Reaction: malonyl-CoA (MNXM1106093) + (R)-pantetheine (MNXM727034) = Malonylpantetheine (MNXM168281) + CoA (MNXM727276)
Not balanced or not checked.

The same reaction in each source database:
- SABIO-RK: Malonyl-CoA + Pantetheine = Coenzyme A + Malonylpantetheine

Names: [acyl-carrier-protein] S-malonyltransferase
EC numbers: 2.3.1.39 ([acyl-carrier-protein] S-malonyltransferase)
Source identifiers: SABIO-RK 10407
MetaNetX MNXR129691
